N(7)-methylguanine-tRNA biosynthesis in Helicobacter pylori (strain ATCC 700392 / 26695) (Campylobacter pylori)

Class: tRNA modification

Member: tRNA (guanine-N(7)-)-methyltransferase, gene trmB (HP_0747), UniProt O25443, EC 2.1.1.33
  guanosine(46) in tRNA + S-adenosyl-L-methionine = N(7)-methylguanosine(46) in tRNA + S-adenosyl-L-homocysteine [RHEA:42708]
  Evidence for the pathway: by sequence model
